MNXR121032: nitrilase

Reaction: 2-hydroxy-2-methylpropanenitrile + 2 H2O = 2-hydroxy-2-methylpropanoate + NH4(+)
Mass and charge balanced.
EC numbers: 3.5.5.1 (nitrilase)

The same reaction in each source database:
- MetaCyc RXN-17607: 2-hydroxy-2-methylpropanenitrile + 2 H2O = 2-hydroxy-2-methylpropanoate + ammonium
- ModelSEED rxn46934: 2 H2O + Acetone cyanhydrin = NH3 + 2-hydroxy-2-methylpropanoate
